Organism: Homo sapiens
Source: CORUM
Cell line: Namalwa B cells
Purification: affinity chromatography technology; far western blotting; gst pull down
Reference: PMID 9637681

Subunits (14):
- MED1 (mediator complex subunit 1): Mediator of RNA polymerase II transcription subunit 1
- MED12 (mediator complex subunit 12): Mediator of RNA polymerase II transcription subunit 12
- MED13 (mediator complex subunit 13): Mediator of RNA polymerase II transcription subunit 13
- MED14 (mediator complex subunit 14): Mediator of RNA polymerase II transcription subunit 14
- MED16 (mediator complex subunit 16): Mediator of RNA polymerase II transcription subunit 16
- MED17 (mediator complex subunit 17): Mediator of RNA polymerase II transcription subunit 17
- MED23 (mediator complex subunit 23): Mediator of RNA polymerase II transcription subunit 23
- MED24 (mediator complex subunit 24): Mediator of RNA polymerase II transcription subunit 24
- MED26 (mediator complex subunit 26): Mediator of RNA polymerase II transcription subunit 26
- MED4 (mediator complex subunit 4): Mediator of RNA polymerase II transcription subunit 4
- MED6 (mediator complex subunit 6): Mediator of RNA polymerase II transcription subunit 6
- MED7 (mediator complex subunit 7): Mediator of RNA polymerase II transcription subunit 7
- RXRB (retinoid X receptor beta): Retinoic acid receptor RXR-beta
- VDR (vitamin D receptor): Vitamin D3 receptor

Complex: DRIP complex
Nuclear receptors such as the steroid and thyroid hormone and vitamins A and D receptors, are known to regulate transcription by binding their cognate lipophilic ligands and subsequently undergoing a conformational change that alters their ability to interact with coregulatory proteins. These coregulatory proteins typically consist of complexes like DRIP that either repress (corepressors) or activate (coactivators) transcription. Several identical subunits appear in protein complexes like DRIP/ARC, CRSP, NAT, PC2, SMCC and Mediator, indicating that unique classes of transcription activators may share common sets or subsets of cofactors.
Synonyms: vitamine-D-receptor interacting protein complex
Functions: histone acetyltransferase activity; nucleus; hormone-mediated signaling pathway; positive regulation of DNA-templated transcription; regulation of DNA-binding transcription factor activity
Drugs: Using in vitro transcription experiments, it was shown that vitamin D (calcitriol or colecalciferol) increases the transactivation activity of the DRIP complex (PMID: 9637681). Formation of the DRIP complex requires the presence of vitamin D.
